Tamoxifen
Salmo salar, Comparative Toxicogenomics Database, MeSH D013629

Tamoxifen results in increased expression of mRNA:
- AHR1 (PMID 17291011)

Interactions in context:
- [3,4,3',4'-tetrachlorobiphenyl co-treated with Tamoxifen] results in increased expression of AHR1B mRNA (PMID 17291011)
- [4-nonylphenol co-treated with Tamoxifen] results in increased expression of AHR1B mRNA (PMID 17291011)
- Tamoxifen inhibits the reaction [4-nonylphenol results in increased expression of ESR1 mRNA] (PMID 17291011)
- Tamoxifen inhibits the reaction [[4-nonylphenol co-treated with 3,4,3',4'-tetrachlorobiphenyl] results in decreased expression of ESR2 mRNA] (PMID 17291011)
